2-Hydroxy-5-methyl-1-naphthoate
KEGG compound C20856

Properties
* Formula: C12H10O3
* Exact mass: 202.0630
* Mol weight: 202.21

Reactions
* 2-Hydroxy-5-methyl-1-naphthoate + 2 Reduced ferredoxin + 2 H+ + Oxygen <=> 2,7-Dihydroxy-5-methyl-1-naphthoate + 2 Oxidized ferredoxin + H2O (R10796, EC 1.14.15.31)
* Acetyl-CoA + 5 Malonyl-CoA + 2 NADPH + 2 H+ <=> 2-Hydroxy-5-methyl-1-naphthoate + 6 CoA + 5 CO2 + 3 H2O + 2 NADP+ (R11125, EC 2.3.1.237)

Pathways
* Biosynthesis of enediyne antibiotics (map01059)
* Metabolic pathways (map01100)
* Biosynthesis of secondary metabolites (map01110)

Modules
* Neocarzinostatin naphthoate moiety biosynthesis, malonyl-CoA => 2-hydroxy-5-methyl-1-naphthoate => 2-hydroxy-7-methoxy-5-methyl-1-naphthoyl-CoA (M00830)

Classification
* Lipids > PK  Polyketides > PK13 Aromatic polyketides > PK1302 Naphthalenes and naphthoquinones

Cross-references
* PubChem: 254741322
* PDB-CCD: 5NA[PDBj]
